protein-glutamine gamma-glutamyltransferase
EC 2.3.2.13
Class: Transferases > Acyltransferases > Aminoacyltransferases
Systematic name: protein-glutamine:amine gamma-glutamyltransferase
Also called: transglutaminase; Factor XIIIa; fibrinoligase; fibrin stabilizing factor; glutaminylpeptide gamma-glutamyltransferase; polyamine transglutaminase; tissue transglutaminase; R-glutaminyl-peptide:amine gamma-glutamyl transferase

## Reaction
- protein glutamine + alkylamine = protein N5-alkylglutamine + NH3

## Reactions in KEGG
- Protein glutamine + Alkylamine <=> Protein N5-alkylglutamine + Ammonia (R03983)

## Substrates
- protein glutamine; alkylamine

## Products
- protein N5-alkylglutamine; NH3

## Comment
- Requires Ca2+. The gamma-carboxamide groups of peptide-bound glutamine residues act as acyl donors, and the 6-amino-groups of protein- and peptide-bound lysine residues act as acceptors, to give intra- and inter-molecular N6-(5-glutamyl)-lysine crosslinks. Formed by proteolytic cleavage from plasma Factor XIII

## Orthologs
- protein-glutamine gamma-glutamyltransferase (tgl, K00686)
- transglutaminase 3 (TGM3, K05620): human TGM3
- transglutaminase 4 (TGM4, K05621): human TGM4
- coagulation factor XIII A1 polypeptide (F13A1, K03917): human F13A1
- transglutaminase 7 (TGM7, K05623): human TGM7
- protein-glutamine gamma-glutamyltransferase (tgpA, K22452)
- transglutaminase 2 (TGM2, K05625): human TGM2
- transglutaminase 5 (TGM5, K05622): human TGM5
- transglutaminase 1 (TGM1, K05619): human TGM1
- transglutaminase 6 (TGM6, K05624): human TGM6

## History
- EC 2.3.2.13 created 1978, modified 1981, modified 1983

## References
- Folk JE and Chung SI. Molecular and catalytic properties of transglutaminases. Adv Enzymol Relat Areas Mol Biol 38:109-91 (1973) PMID:4151471
- Folk JE and Cole PW. Mechanism of action of guinea pig liver transglutaminase. I. Purification and properties of the enzyme: identification of a functional cysteine essential for activity. J Biol Chem 241:5518-25 (1966) PMID:5928192
- Folk JE and Finlayson JS. The epsilon-(gamma-glutamyl)lysine crosslink and the catalytic role of transglutaminases. Adv Protein Chem 31:1-133 (1977) PMID:73346
- Takahashi N et al. Primary structure of blood coagulation factor XIIIa (fibrinoligase, transglutaminase) from human placenta. Proc Natl Acad Sci U S A 83:8019-23 (1986) PMID:2877456
